SWI/SNF ACTL6B varian
Type: complex
Organism: Homo sapiens
Identifier: SIGNOR-C476
Members: ACTL6B, SMARCA4, ACTB, SMARCB1, ARID2, PBRM1, SMARCC2, PHF10, SMARCC1, SMARCD2, SMARCE1, SMARCD1, BRD7

Targets:
SWI/SNF ACTL6B varian (complex) up-regulates Epigenetic_regulation (phenotype) (indirect). PMID 30397315